Metamizole is a Moderate Cytochrome P450 Inducer Via the Constitutive Androstane Receptor and a Weak Inhibitor of CYP1A2
Metamizole is a Moderate Cytochrome P450 Inducer Via the Constitutive Androstane Receptor and a Weak Inhibitor of CYP1A2. Fabio Bachmann, et al. Clin Pharmacol Ther. 2021 Jun;109(6):1505-1516. PMC8247900, F1

Scheme of the metabolic pathway of metamizole. Metamizole is non‐enzymatically hydrolyzed in the gastrointestinal tract to N‐methyl‐4‐aminoantipyrine (4‐MAA), which has a high bioavailability. Later on, 4‐MAA is enzymatically oxidized to N‐formyl‐4‐aminoantipyrine (4‐FAA) or demethylated to 4‐aminoantipyrine (4‐AA). The 4‐AA can be further acetylated by N‐acetyltransferase 2 to N‐acetyl‐4‐aminoantipyrine (4‐AAA).
